ZNF766: pathway-derived functional interactions
Reactome functional interaction network. Organism: Homo sapiens.

- ZNF766 is acted on by [expression control] ELF1.